Pathway figure: Mechanism of caveolin-1-mediated increase in invasion
Paper: Inhibition of FASN and ERα signalling during hyperglycaemia-induced matrix-specific EMT promotes breast cancer cell invasion via a caveolin-1-dependent mechanism. H.A. Zielinska, et al. Cancer Lett. 2018 Apr 10;419:187-202. PMC5832758, F6
Candidate Mus musculus genes, from OCR of the figure and alias matching: Fasn, Ldha, Os

Caption: A schematic diagram illustrating the proposed mechanism of caveolin-1-mediated increase in invasion observed upon silencing FASN/ERα during hyperglycaemia-induced, matrix-specific EMT. Exposure to hyperglycaemia and fibronectin induces EMT and further enhances the Warburg effect by upregulating glucose uptake, lactate release and specific glycolytic enzymes and transporters. Inhibiting FASN/ERα signalling suppresses the glycolytic phenotype and promotes invasion via upregulation of caveolin-1 in lipid rafts also enriched in cholesterol and various signalling proteins and receptors. Considering the direct involvement of caveolin-1 in mediating cellular cholesterol homeostasis this pro-invasive phenotype is potentially associated with a metabolic shift from glycolysis to cholesterol biosynthetic pathway.
